MNXR130183: kanamycin kinase

Reaction: Kanamycin B 3'-phosphate + ADP = ATP + kanamycin B
Not balanced or not checked.
EC numbers: 2.7.1.95 (kanamycin kinase)

The same reaction in each source database:
- SABIO-RK 10960: ATP + Kanamycin B = ADP + Kanamycin B 3'-phosphate
